mir212 (ZFIN:ZDB-MIRNAG-041217-5)
GO-CAM causal activity model. Organism: Danio rerio.

Annotated activities:
- dre-mir-212 acts causally upstream of or within miRNA-mediated post-transcriptional gene silencing [PMID 12624257]
- dre-mir-212 has no recorded molecular function [GO_REF:0000015]
Other statements:
- dre-mir-212 has no recorded location [GO_REF:0000015]